Organism: Mus musculus

Receptors in cell-cell communication lists:
Gnai2 (Guanine nucleotide-binding protein G(i) subunit alpha-2): listed by Baccin 2020, OmniPath ligrecextra; most lists have ligand and receptor the other way round; membrane ligand; curators' verdict: not expressed; PMID 7887906

Ligand: Adra2a
Protein name: Alpha-2A adrenergic receptor